MNXR171703: reaction in the MetaNetX namespace

Reaction: keto-L-sorbose = keto-L-tagatose
Mass and charge balanced.

The same reaction in each source database:
- Rhea 61780: keto-L-tagatose = keto-L-sorbose
